Pathway figure: Free-fatty acid receptor-4 (FFA4) in human cancers and cancer cell lines
Paper: The role of free-fatty acid receptor-4 (FFA4) in human cancers and cancer cell lines. Ilya S. Senatorov, et al. Biochem Pharmacol. ;150:170-180. PMC5866782, F2
Automatic matches of the figure's words to Homo sapiens gene names (unchecked): CDH2, CDH1, CDH5

Caption: In human HCT116 and SW480 CRC cells (left), agonism of FFA4 modulates proliferation and cell migration. Agonism of FFA4 activates the PI3K mediated phosphorylation of AKT, which facilitates phosphorylation of IκBα to activate NF-κB. Activation of NF-κB upregulates expression of proangiogenic VEGF, IL-8, and COX-2. In these cells, agonism of FFA4 also increases epithelial-mesenchymal transition (EMT) as evidenced by alterations to EMT markers E-cadherin, N-cadherin, and vimentin. FFA4-induced EMT facilitates cell migration. In these cells, the signal transducer between FFA4 and PI3K remains elusive, as are the intracellular mechanisms of FFA4-mediated EMT and cell migration. On the contrary, in human LOVO and SW480 CRC cells (right), agonism of FFA4 and FFA1 regulates LATS1 mediated phosphorylation of YAP, restricting it to the cytosol and preventing YAP-induced activation of proliferative and survival pathways. Cytosol restricted YAP inhibits proliferation and induces apoptosis. This pathway is blocked by the PKA inhibitor H-89 suggesting a role for canonical PKA/MST1/2-HIPPO signaling.
